TRS31 (SGD:S000002880)
GO-CAM causal activity model. Organism: Saccharomyces cerevisiae S288C.

Annotated activities:
- TRS31 acts in endoplasmic reticulum to Golgi vesicle-mediated transport [mutant phenotype: PMID 11239471]
Other statements:
- TRS31 (contributes to guanyl-nucleotide exchange factor activity) [direct assay: PMID 17110339]
- TRS31 (located in cytosol) [high throughput direct assay: PMID 26928762]
- TRS31 (part of TRAPPI protein complex) [direct assay: PMID 11239471]
- TRS31 (part of TRAPPII protein complex) [direct assay: PMID 11239471]
- TRS31 (part of TRAPPIII protein complex) [direct assay: PMID 20375281]